A KEGG ortholog group

## Functional classification
KEGG Orthology (KO) > Brite Hierarchies > Protein families: signaling and cellular processes > Transporters
Transporters > Other transporters > Pores ion channels

The ortholog described above: proton channel OTOP
KEGG ortholog K26153
Symbol: OTOP

## Genes in model organisms
Homo sapiens (human): OTOP1, OTOP3, OTOP2
Mus musculus (house mouse): Otop1, Otop2, Otop3
Drosophila melanogaster (fruit fly): OtopLb, OtopLc, OtopLa
Caenorhabditis elegans (nematode): otpl-1, otpl-3, otpl-8
Rattus norvegicus (rat): Otop2, Otop3, Otop1
Danio rerio (zebrafish): otop1, otop2

## Cross-references
TC: 1.A.110.1

## References
Tu YH et al. An evolutionarily conserved gene family encodes proton-selective ion channels. Science 359:1047-1050 (2018) doi:10.1126/science.aao3264
